A KEGG ortholog group

## Pathways
- Hedgehog signaling pathway (map04340)
- Proteoglycans in cancer (map05205)

## Diseases
- Brachydactyly (H00482)
- Acrocapitofemoral dysplasia (H00675)

## Functional classification
- KEGG Orthology (KO) > Brite Hierarchies > Protein families: metabolism > Peptidases and inhibitors
- Peptidases and inhibitors > Cysteine peptidases > Family C46: hedgehog family

This ortholog is indian hedgehog.
KEGG ortholog K11989
Symbol: IHH

## Genes in model organisms
- Homo sapiens (human): IHH
- Mus musculus (house mouse): Ihh
- Rattus norvegicus (rat): Ihh
- Danio rerio (zebrafish): ihhb, ihha

## Cross-references
- GO: 0005113

## References
- Marigo V et al. Cloning, expression, and chromosomal location of SHH and IHH: two human homologues of the Drosophila segment polarity gene hedgehog. Genomics 28:44-51 (1995) PMID:7590746
- Ma G et al. Indian hedgehog mutations causing brachydactyly type A1 impair Hedgehog signal transduction at multiple levels. Cell Res 21:1343-57 (2011) doi:10.1038/cr.2011.76
